EC 2.7.7.6: DNA-directed RNA polymerase (BRENDA) (part 7 of 10)
Reaction: nucleoside triphosphate + RNAn = diphosphate + RNAn+1

Protein in Anabaena cylindrica: studied in [Borbely 1988]
Substrates and products in Anabaena cylindrica: nucleoside triphosphate + RNAn -> diphosphate + RNAn+1 (the enzyme requires DNA as template) [Borbely 1988]
Metals and ions in Anabaena cylindrica: Mg2+ (only limited ability to replace Mn2+) [Borbely 1988]; Mn2+ (2-4 mM required for optimal activity) [Borbely 1988]
Subunits in Anabaena cylindrica: x * 171000 + x * 124000 + x * 66000 + x * 52000 + x * 41000, SDS-PAGE [Borbely 1988]; x * 185000 + x * 125000 + x * 47000 + x * 30000 + x * 93000, SDS-PAGE [Borbely 1988]
Molecular weight in Anabaena cylindrica: 30000 Da (x * 185000 + x * 125000 + x * 47000 + x * 30000 + x * 93000, SDS-PAGE) [Borbely 1988]; 41000 Da (x * 171000 + x * 124000 + x * 66000 + x * 52000 + x * 41000, SDS-PAGE) [Borbely 1988]; 47000 Da (x * 185000 + x * 125000 + x * 47000 + x * 30000 + x * 93000, SDS-PAGE) [Borbely 1988]; 52000 Da (x * 171000 + x * 124000 + x * 66000 + x * 52000 + x * 41000, SDS-PAGE) [Borbely 1988]; 66000 Da (x * 171000 + x * 124000 + x * 66000 + x * 52000 + x * 41000, SDS-PAGE) [Borbely 1988]; 93000 Da (x * 185000 + x * 125000 + x * 47000 + x * 30000 + x * 93000, SDS-PAGE) [Borbely 1988]; 124000 Da (x * 171000 + x * 124000 + x * 66000 + x * 52000 + x * 41000, SDS-PAGE) [Borbely 1988]; 125000 Da (x * 185000 + x * 125000 + x * 47000 + x * 30000 + x * 93000, SDS-PAGE) [Borbely 1988]; 171000 Da (x * 171000 + x * 124000 + x * 66000 + x * 52000 + x * 41000, SDS-PAGE) [Borbely 1988]; 185000 Da (x * 185000 + x * 125000 + x * 47000 + x * 30000 + x * 93000, SDS-PAGE) [Borbely 1988]

Protein in Staphylococcus aureus: studied in [Deora 1995, Menche 2009]
Substrates and products in Staphylococcus aureus: nucleoside triphosphate + RNAn -> diphosphate + RNAn+1 (the enzyme requires DNA as template) [Deora 1995]
Metals and ions in Staphylococcus aureus: KCl (maximal activity at 200 mM) [Deora 1995]; Mg2+ (maximal activity at 10-30 mM) [Deora 1995]
Inhibitors (-) in Staphylococcus aureus: etnangien (from the myxobacterium Sorangium cellulosum, a poly-unsaturated 22-membered polyketide macrolide, inhibits bacterial RNA polymerase, shows no cross-resistance to rifampicin) [Menche 2009]; etnangien methyl ester [Menche 2009]; synthesis of simplified etnangien analogues and analysis of their antimicrobial activities, overview [Menche 2009]
Specific activity in Staphylococcus aureus: 0.0813 µmol/min/mg [Deora 1995]
Subunits in Staphylococcus aureus: x * 151000 + x * 147000 + x * 55000 + x * 42000, SDS-PAGE [Deora 1995]
Molecular weight in Staphylococcus aureus: 42000 Da (x * 151000 + x * 147000 + x * 55000 + x * 42000, SDS-PAGE) [Deora 1995]; 55000 Da (x * 151000 + x * 147000 + x * 55000 + x * 42000, SDS-PAGE) [Deora 1995]; 147000 Da (x * 151000 + x * 147000 + x * 55000 + x * 42000, SDS-PAGE) [Deora 1995]; 151000 Da (x * 151000 + x * 147000 + x * 55000 + x * 42000, SDS-PAGE) [Deora 1995]
Temperature optimum in Staphylococcus aureus: 40-45 °C [Deora 1995]
Temperature range in Staphylococcus aureus: 37-50 °C (37°C: about 25% of maximal activity, 50°C: about 5% of maximal activity) [Deora 1995]
Names used in Staphylococcus aureus: RNA polymerase [Menche 2009]

Protein in Saccharolobus shibatae: studied in [Hirata 2009, Wojtas 2012a, Azkargorta 2014]; rpo1N (B8YB53), rpo2 (B8YB55), rpo1C (B8YB54), rpo3 (B8YB56), rpo7 (B8YB57), rpo4 (B8YB58), rpo8 (B8YB59), rpo5 (B8YB60), rpo6 (B8YB61), rpo13 (B8YB65), rpo11 (B8YB62), rpo10 (B8YB63), rpo12 (B8YB64) (13-subunit enzyme) [Wojtas 2011, Korkhin 2009]; rpo1N (B8YB53) [Wojtas 2012b]
Metals and ions in Saccharolobus shibatae: Iron (RNA polymerase is a member of the iron-sulfur cluster protein family and contains one 4Fe-4S cluster binding motif) [Hirata 2009]
Activators (+) in Saccharolobus shibatae: the archaeal Pol II-like transcription apparatus requires the general transcription factors TBP, TFB, TFE and TFS [Hirata 2009]
Post-translational modification in Saccharolobus shibatae: side-chain modification (mapping of methylation and acetylation sites, all observed methyl-lysines are on the surface of the enzyme) [Azkargorta 2014]
Subunits in Saccharolobus shibatae: structure analysis and modeling, overview [Hirata 2009]
Crystal structure in Saccharolobus shibatae: crystal structure determination [Hirata 2009]; crystallization of the enzyme with DNA fragments, crystal growth is optimized using a nanoseeding technique, of the various crystals screened, one diffracts to 4.3 A resolution [Wojtas 2012a]; vapour diffusion technique using nanolitre sitting-drop, crystal structures of the DNA-bound and free form of the enzyme [Wojtas 2012b]; microbatch under oil technique, hanging-drop vapour diffusion technique, crystal structure at 3.35 A resolution [Korkhin 2009]
Names used in Saccharolobus shibatae: RNA polymerase is a member of the iron-sulfur cluster protein family [Hirata 2009]; RNA polymerase [Hirata 2009, Wojtas 2012b]; RNAP [Hirata 2009, Wojtas 2012a, Wojtas 2011, Azkargorta 2014, Wojtas 2012b, Korkhin 2009]; multi-subunit RNA polymerase [Wojtas 2012b]; rpo1N [Wojtas 2012b]

Protein in Synechococcus elongatus PCC 7942 = FACHB-805: studied in [Borbely 1988]
Substrates and products in Synechococcus elongatus PCC 7942 = FACHB-805: nucleoside triphosphate + RNAn -> diphosphate + RNAn+1 (the enzyme requires DNA as template) [Borbely 1988]
Metals and ions in Synechococcus elongatus PCC 7942 = FACHB-805: Mg2+ (required, maximal activity at 10-20 mM) [Borbely 1988]; Mn2+ (can partially replace Mg2+ in activation) [Borbely 1988]
Subunits in Synechococcus elongatus PCC 7942 = FACHB-805: x * 171000 + x * 124000 + x * 66000 + x * 52000 + x * 41000, SDS-PAGE [Borbely 1988]; x * 190000 + x * 145000 + x * 72000 + x * 38000, SDS-PAGE [Borbely 1988]
Molecular weight in Synechococcus elongatus PCC 7942 = FACHB-805: 38000 Da (x * 190000 + x * 145000 + x * 72000 + x * 38000, SDS-PAGE) [Borbely 1988]; 41000 Da (x * 171000 + x * 124000 + x * 66000 + x * 52000 + x * 41000, SDS-PAGE) [Borbely 1988]; 52000 Da (x * 171000 + x * 124000 + x * 66000 + x * 52000 + x * 41000, SDS-PAGE) [Borbely 1988]; 66000 Da (x * 171000 + x * 124000 + x * 66000 + x * 52000 + x * 41000, SDS-PAGE) [Borbely 1988]; 72000 Da (x * 190000 + x * 145000 + x * 72000 + x * 38000, SDS-PAGE) [Borbely 1988]; 124000 Da (x * 171000 + x * 124000 + x * 66000 + x * 52000 + x * 41000, SDS-PAGE) [Borbely 1988]; 145000 Da (x * 190000 + x * 145000 + x * 72000 + x * 38000, SDS-PAGE) [Borbely 1988]; 171000 Da (x * 171000 + x * 124000 + x * 66000 + x * 52000 + x * 41000, SDS-PAGE) [Borbely 1988]; 190000 Da (x * 190000 + x * 145000 + x * 72000 + x * 38000, SDS-PAGE) [Borbely 1988]

Protein in Trypanosoma brucei: studied in [Devaux 2007, Haenni 2009]; procyclic, tsetse midgut wild-type form, Lister 427 [Das 2009]
Natural substrates and products in Trypanosoma brucei: the PSi-C-terminal domain of large subunit RPB1 is essential for cell survivial and production of both SL RNA and mRNA, the Trypanosoma brucei enzyme lacks conserved heptapeptide sequence motifs found in most other eukaryotes [Das 2009]
Inhibitors (-) in Trypanosoma brucei: procyclin-associated genes (i.e. PAG1, PAG2 or PAG3, inhibit RNA synthesis, deletion of PAGs lead to increased mRNA levels, regulation of PAG expressions, overview) [Haenni 2009]
Function in Trypanosoma brucei: physiological function (RNAP-II is essential for gene expression in metazoa) [Das 2009]
Localisation in Trypanosoma brucei: nucleus [Devaux 2007, Das 2009]
Source tissue in Trypanosoma brucei: 29-13 cell (stably transfected with plasmid RPB3-SPB) [Das 2009]
Post-translational modification in Trypanosoma brucei: phosphoprotein (phosphorylation of polymerase large subunit RPB1) [Das 2009]
Variants in Trypanosoma brucei: RNAi-targeting of mRNA 39UTR allows regulated depletion of RPB1, mutant RNAP-II containing 1/3 Psi-C-terminal domain is defective in transcription and causes abortive initiation, it is toxic and causes cell death, while a 2/3 Psi-C-terminal domain mutant maintains steady-state transcript levels and still supports cell growth,, overview [Das 2009]
Subunits in Trypanosoma brucei: subunits RPB5 and RPB6 localize to discrete subnuclear compartments and form part of different polymerase complexes. RNA interference mediated depletion of these discrete subunits abolishes class-specific transcription [Devaux 2007]; the PSi-C-terminal domain of large subunit RPB1 is essential for cell survivial and production of both SL RNA and mRNA, the Trypanosoma brucei enzyme lacks conserved heptapeptide sequence motifs found in most other eukaryotes [Das 2009]
Names used in Trypanosoma brucei: RNA polymerase I [Haenni 2009]; RNA polymerase II [Das 2009]; RNAP-II [Das 2009]

Protein in Clostridium acetobutylicum: DSM 1731 [Pich 1991]
Substrates and products in Clostridium acetobutylicum: nucleoside triphosphate + RNAn -> diphosphate + RNAn+1 (absolutely dependent on the presence of a double-stranded or single-stranded DNA template) [Pich 1991]; nucleoside triphosphate + RNAn -> diphosphate + RNAn+1 (with poly(dA-dT) DNA as template) [Pich 1991]; nucleoside triphosphate + RNAn -> diphosphate + RNAn+1 (the enzyme requires DNA as template) [Pich 1991]
Metals and ions in Clostridium acetobutylicum: Co2+ (can replace Mg2+ in activation, 10% of the activity observed with Mg2+) [Pich 1991]; Mg2+ (highest activity is obtained with 20 mM Mg2+ on poly(dA-dT) DNA or Clostridium acetobutylicum DNA as template, with calf thymus DNA as template maximal activity is achieved with 10 mM Mg2+) [Pich 1991]; Mn2+ (3 mM Mn2+ results in comparable activity with poly(dA-dT) DNA but reduced activity on calf thymus DNA or Clostridium acetobutylicum DNA and Clostridium acetobutylicum DNA as substrated, compared to Mg2+ activition) [Pich 1991]
Inhibitors (-) in Clostridium acetobutylicum: rifampicin (0.1 mg/ml, complete inhibition) [Pich 1991]
Specific activity in Clostridium acetobutylicum: 0.0527 µmol/min/mg [Pich 1991]
pH optimum in Clostridium acetobutylicum: 10 (poly(dA-dT) DNA as a template) [Pich 1991]
Temperature optimum in Clostridium acetobutylicum: 40-45 °C (with poly(dA-dT) DNA or Clostridium acetobutylicum DNA as template) [Pich 1991]
Stability in Clostridium acetobutylicum: 40% glycerol is absolutely required for stability [Pich 1991]
Storage in Clostridium acetobutylicum: -20°C, 60 mM Tris-HCl buffer, pH 7.8, 20 mM NH4Cl, 1 mM EDTA, 10 mM 2-mercaptoethanol, 40% glycerol, stable for several months [Pich 1991]

Protein in Physarum polycephalum: rpoM (Q2XSM7) [Miller 2006]; studied in [Miller 2008]
Natural substrates and products in Physarum polycephalum: nucleoside triphosphate + RNAn -> diphosphate + RNAn+1 [Miller 2006, Miller 2008]
Substrates and products in Physarum polycephalum: nucleoside triphosphate + RNAn -> diphosphate + RNAn+1 (DNA-directed RNA polymerase activity) [Miller 2006]; identification of an activity associated with the mtRNAP in which non-DNA-templated nucleotides are added to the 3' end of RNAs, any of the four rNTPs can act as precursors for this process, RNA editing mechanism, overview. Nucleotides that are not specified by the mitochondrial DNA templates are inserted into some RNAs, a process called RNA editing. This is an essential step in the expression of these RNAs, as the insertion of the nontemplated nucleotides creates open reading frames for the production of proteins from mRNAs or produces required secondary structure in rRNAs and tRNAs [Miller 2008]; nucleoside triphosphate + RNAn -> diphosphate + RNAn+1 (supercoiled, double-stranded DNA template is more efficient than that from nonsupercoiled DNA, in vitro transcription activity and mechanism, overview) [Miller 2008]
Localisation in Physarum polycephalum: mitochondrion [Miller 2006]; mitochondrion (the enzyme in nucleus encoded and then transported to the mitochondrion) [Miller 2008]
Cloning in Physarum polycephalum: expressed in Escherichia coli as an N-terminal maltose binding protein (MBP) fusion protein [Miller 2006]; cloning of the cDNA for the mtRNAP of Physarum and expression in Escherichia coli [Miller 2008]
Purification in Physarum polycephalum: RNA polymerase/N-terminal maltose binding protein (MBP) fusion protein [Miller 2006]
Names used in Physarum polycephalum: mtRNAP [Miller 2006, Miller 2008]; mitochondrial RNA polymerase [Miller 2008]

Protein in Pyrococcus furiosus: studied in [Hirata 2009, Kwapisz 2008]
Metals and ions in Pyrococcus furiosus: the Pyrococcus RNA polymerase does not contain iron-sulfur cluster binding motifs [Hirata 2009]
Activators (+) in Pyrococcus furiosus: the archaeal Pol II-like transcription apparatus requires the general transcription factors TBP, TFB, TFE and TFS [Hirata 2009]
Function in Pyrococcus furiosus: structure-based analysis of the evolution of archaeal and eukaryotic DNA-dependent RNA polymerases, overview [Kwapisz 2008]
Subunits in Pyrococcus furiosus: the enzyme lacks the Rpb8 and Rpo13 subunits [Hirata 2009]; secondary structure and organization of multi-subunit DNA-dependent RNA polymerases, overview. The Rpb8/G RNA polymerase subunit is restricted to eukaryotes and Crenarchaea [Kwapisz 2008]
Crystal structure in Pyrococcus furiosus: crystal structure determination [Hirata 2009]
Names used in Pyrococcus furiosus: RNA polymerase [Hirata 2009]; RNAP [Hirata 2009]; DNA-dependent RNA polymerase [Kwapisz 2008]; Pol I [Kwapisz 2008]; Pol II [Kwapisz 2008]; pol III [Kwapisz 2008]

Protein in Anabaena sp.: PCC 7120 [Borbely 1988]
Substrates and products in Anabaena sp.: nucleoside triphosphate + RNAn -> diphosphate + RNAn+1 (the enzyme requires DNA as template) [Borbely 1988]
Metals and ions in Anabaena sp.: Mg2+ (required, maximal activity at 10-20 mM) [Borbely 1988]; Mn2+ (can partially replace Mg2+ in activation) [Borbely 1988]
Specific activity in Anabaena sp.: 0.0156 µmol/min/mg [Borbely 1988]
Subunits in Anabaena sp.: x * 171000 + x * 124000 + x * 66000 + x * 52000 + x * 41000, SDS-PAGE [Borbely 1988]
Molecular weight in Anabaena sp.: 41000 Da (x * 171000 + x * 124000 + x * 66000 + x * 52000 + x * 41000, SDS-PAGE) [Borbely 1988]; 52000 Da (x * 171000 + x * 124000 + x * 66000 + x * 52000 + x * 41000, SDS-PAGE) [Borbely 1988]; 66000 Da (x * 171000 + x * 124000 + x * 66000 + x * 52000 + x * 41000, SDS-PAGE) [Borbely 1988]; 124000 Da (x * 171000 + x * 124000 + x * 66000 + x * 52000 + x * 41000, SDS-PAGE) [Borbely 1988]; 171000 Da (x * 171000 + x * 124000 + x * 66000 + x * 52000 + x * 41000, SDS-PAGE) [Borbely 1988]
Purification in Anabaena sp.: PCC 7120 [Borbely 1988]

Protein in Xanthomonas campestris: rpoD (O08348), rpoA (P0A0Y1), rpoC (Q8PC55), rpoB (Q8PC56) (rpoD (O08348): rpoD; pv. campestris; rpoA (P0A0Y1): rpoA, alpha-subunit; pv. campestris; rpoC (Q8PC55): rpoC; pv. campestris; rpoB (Q8PC56): rpoB; pv. campestris) [Cheng 2010]
Substrates and products in Xanthomonas campestris: in vitro transcriptional activity of recombinant assembled Xcc RNAP, overview [Cheng 2010]
Metals and ions in Xanthomonas campestris: Mg2+ [Cheng 2010]
Specific activity in Xanthomonas campestris: recombinant Xcc core RNAP lacking omega shows a 13fold decrease in enzymatic activity in comparison with that containing omega [Cheng 2010]
Variants in Xanthomonas campestris: recombinant Xcc core RNAP lacking omega shows a 13fold decrease in enzymatic activity in comparison with that containing omega. Promoter-specific transcription assays by recombinant Xcc core RNAP reconstituted with external added sigma factor show that the absence of omega debilitates the transcriptional activity of Xcc RNAP [Cheng 2010]
pH optimum in Xanthomonas campestris: 7.9 (assay at) [Cheng 2010]
Temperature optimum in Xanthomonas campestris: 28 °C (assay at) [Cheng 2010]
Cloning in Xanthomonas campestris: expression of C-terminally His-tagged alpha subunit-encoded by gene rpoA, and coexpression of the subunits of Xanthomonas campestris pv. campestris core RNAP from plasmid pBBad22K in Escherichia coli strain BL21(DE3), overexpression with or without omega [Cheng 2010]
Purification in Xanthomonas campestris: recombinant Xcc core RNAP subunits from Escherichia coli by a two-step chromatographic process [Cheng 2010]
Renaturation in Xanthomonas campestris: assembly of Xcc core RNAP subunits recombinantly coexpressed in Escherichia coli after purification by a two-step chromatographic process [Cheng 2010]; assembly of Xcc core RNAP subunits recombinantly coexpressed in Escherichia coli after purification by a two-step chromatographic process including nickel affinity chromatography [Cheng 2010]
Names used in Xanthomonas campestris: RNA polymerase [Cheng 2010]

Protein in Thermoproteus tenax: studied in [Prangishvilli 1982]
Substrates and products in Thermoproteus tenax: nucleoside triphosphate + RNAn -> diphosphate + RNAn+1 (DNA-template dependent reaction. The enzyme transcribes phiH DNA as efficiently and T4 DNA as weakly as the Sulfolobus enzyme but T7 DNA even better than phiH DNA) [Prangishvilli 1982]
Metals and ions in Thermoproteus tenax: K+ (optimal activity at 0.02 M MgCl2 and 0.1 M KCl) [Prangishvilli 1982]; Mg2+ (optimal activity at 0.02 M MgCl2 and 0.1 M KCl) [Prangishvilli 1982]
Inhibitors (-) in Thermoproteus tenax: no inhibition by 0.1 mg/ml of rifampicin, streptolydigin or alpha-amanitin [Prangishvilli 1982]; oxygen (the enzyme is highly oxygen sensitive. Inactivation is accompanied by cross-linking of components. Inactivated enzyme can be reactivated by reduction with sodium dithionite) [Prangishvilli 1982]
Subunits in Thermoproteus tenax: components of the RNA polymerase and their molecular weights determined by SDS-PAGE [Prangishvilli 1982]
pH optimum in Thermoproteus tenax: 8 (assay at) [Prangishvilli 1982]; 8-8.5 [Prangishvilli 1982]
Temperature optimum in Thermoproteus tenax: 85 °C (assay at) [Prangishvilli 1982]
Oxidation stability in Thermoproteus tenax: the enzyme is highly oxygen sensitive. Inactivation is accompanied by cross-linking of components. Inactivated enzyme can be reactivated by reduction with sodium dithionite [Prangishvilli 1982]
Names used in Thermoproteus tenax: DNA-dependent RNA polymerase [Prangishvilli 1982]

Protein in Rickettsia prowazekii: studied in [Ding 1990]
Substrates and products in Rickettsia prowazekii: nucleoside triphosphate + RNAn -> diphosphate + RNAn+1 (the enzyme requires DNA as template) [Ding 1990]
Metals and ions in Rickettsia prowazekii: Mg2+ (required. Optimal activity at 10 mM MgCl2 and 50 mM NaCl) [Ding 1990]; NaCl (optimal activity at 50 mM NaCl2) [Ding 1990]
Specific activity in Rickettsia prowazekii: 0.0168 µmol/min/mg [Ding 1990]
Localisation in Rickettsia prowazekii: membrane (74% of the RNA polymerase activity is associated with the rickettsial cell membrane at a high salt concentration, 600 mM NaCl) [Ding 1990]
Subunits in Rickettsia prowazekii: betax,betax,sigmax,alphax, x * 148000 + x * 142000 + x * 85000 + x * 34500, SDS-PAGE [Ding 1990]
Molecular weight in Rickettsia prowazekii: 34500 Da (betax,betax,sigmax,alphax, x * 148000 + x * 142000 + x * 85000 + x * 34500, SDS-PAGE) [Ding 1990]; 85000 Da (betax,betax,sigmax,alphax, x * 148000 + x * 142000 + x * 85000 + x * 34500, SDS-PAGE) [Ding 1990]; 142000 Da (betax,betax,sigmax,alphax, x * 148000 + x * 142000 + x * 85000 + x * 34500, SDS-PAGE) [Ding 1990]; 148000 Da (betax,betax,sigmax,alphax, x * 148000 + x * 142000 + x * 85000 + x * 34500, SDS-PAGE) [Ding 1990]

Protein in Methanocaldococcus jannaschii: studied in [Hirata 2009, Kwapisz 2008]
Activators (+) in Methanocaldococcus jannaschii: the archaeal Pol II-like transcription apparatus requires the general transcription factors TBP, TFB, TFE and TFS [Hirata 2009]
Function in Methanocaldococcus jannaschii: structure-based analysis of the evolution of archaeal and eukaryotic DNA-dependent RNA polymerases, overview [Kwapisz 2008]
Subunits in Methanocaldococcus jannaschii: secondary structure and organization of multi-subunit DNA-dependent RNA polymerases, overview. The Rpb8/G RNA polymerase subunit is restricted to eukaryotes and Crenarchaea. The enzyme lacks the G and M polypeptides [Kwapisz 2008]
Names used in Methanocaldococcus jannaschii: RNA polymerase is a member of the iron-sulfur cluster protein family [Hirata 2009]; RNA polymerase [Hirata 2009]; RNAP [Hirata 2009]; DNA-dependent RNA polymerase [Kwapisz 2008]; Pol I [Kwapisz 2008]; Pol II [Kwapisz 2008]; pol III [Kwapisz 2008]

Protein in influenza A virus: studied in [Obayashi 2008]
Variants in influenza A virus: L640D (the mutant of the PA subunit shows reduced transcriptional activity compared to the wild-type enzyme) [Obayashi 2008]; L666D (the mutant of the PA subunit shows reduced transcriptional activity compared to the wild-type enzyme) [Obayashi 2008]; V636S (the mutant of the PA subunit shows reduced transcriptional activity compared to the wild-type enzyme) [Obayashi 2008]; W706A (the mutant of the PA subunit shows reduced transcriptional activity compared to the wild-type enzyme) [Obayashi 2008]
Subunits in influenza A virus: heterotrimer (the three subunits, PB1, PB2 and PA, are all required for both transcription and replication, PB1 carries the polymerase active site, PB2 includes the capped-RNA recognition domain, and PA, whose C-terminal domain consists of 13 alpha-helices and 9 beta-strands, is involved in assembly of the functional complex. The subunit interface is important for virla replication, overview) [Obayashi 2008]
pH optimum in influenza A virus: 8 (assay at) [Obayashi 2008]
Crystal structure in influenza A virus: a large fragment of subunit PA bound to a fragment of subunit PB1, hanging dropn vapour diffusion method, 20°C, mixing of 0.001 ml of protein solution, containing 10 mg/ml protein in 20 mM Tris-HCl, pH 8.0, and 100 mM sodium chloride, and 0.001 ml of reservoir solution consisting of 100 mM Tris-HCl, pH 7.5, and 2.4 M sodium formate, X-ray diffraction structure determination and analysis at 2.3 A resolution [Obayashi 2008]
Cloning in influenza A virus: expression of His-tagged subunits PA and PB1 in Escherichia coli [Obayashi 2008]
Purification in influenza A virus: recombinant His-tagged subunits PA and PB1 from Escherichia coli by nickel affinity chromatography [Obayashi 2008]
Names used in influenza A virus: RNA polymerase [Obayashi 2008]

Protein in Nicotiana tabacum: rpoA (P06269) (gene rpoA encoding subunit A) [Finster 2013]
Function in Nicotiana tabacum: physiological function (plastid genes are transcribed by two types of RNA polymerases: a plastid-encoded eubacterial-type RNA polymerase and nuclear-encoded phage-type RNA polymerases, spatio-temporal expression of plastid RNA polymerase. The association of plastid RNA polymerase with photosynthesis-related genes is reduced during the dark period, indicating that plastome-wide plastid RNA polymerase-DNA association is a light-dependent process) [Finster 2013]
Localisation in Nicotiana tabacum: chloroplast (light-dependent, plastome-wide association of the plastid-encoded RNA polymerase with chloroplast DNA. The polymerase alpha-subunit preferentially associates with the plastid membranes, and is less abundant in the soluble stroma fraction) [Finster 2013]; chloroplast membrane (attachment of RpoA:HA to the membrane fraction during early seedling development is independent of DNA, but at later stages of development, DNA appears to facilitate attachment of the polymerase to membranes) [Finster 2013]
Source tissue in Nicotiana tabacum: leaf [Finster 2013]; spatio-temporal expression of plastid RNA polymerase: the enzyme is constitutively expressed in green tissue over 60 days of plant development [Finster 2013]; seedling [Finster 2013]
Cloning in Nicotiana tabacum: gene rpoA, recombinant expression of the HA-tagged alpha-subunit in transplastomic tobacco plants, analysis of the distribution of the tagged polymerase in plastid subfractions, and associated genes are identified under various light conditions. RpoA:HA is detected as early as the 3rd day after imbibition, and is constitutively expressed in green tissue over 60 days of plant development. Phenotypes of tagged RpoA and wild-type control lines, overview. Transplastomic tobacco plants grown on soil are phenotypically indistinguishable from wild-type [Finster 2013]
Names used in Nicotiana tabacum: plastid RNA polymerase [Finster 2013]; plastid-encoded RNA polymerase [Finster 2013]; RpoA [Finster 2013]

Protein in Moniliophthora perniciosa: encoded on the linear mitochondrial plasmid [Andrade 2009]
Substrates and products in Moniliophthora perniciosa: active site structure formed by amino acids from two domains: Palm with Asp457 and Asp695, and Fingers with Tyr537 and Lys529, overview [Andrade 2009]
Function in Moniliophthora perniciosa: physiological function (the enzyme can be involved in both replication and integration processes of these plasmid in the mitochondrial genome) [Andrade 2009]
Subunits in Moniliophthora perniciosa: x * 99000, T7 polymerase-like structure [Andrade 2009]; 3D structure of the RNA polymerase from the mitochondrial plasmid is T7 polymerase-like, modeling using molecular mechanics and molecular dynamics, overview [Andrade 2009]
Molecular weight in Moniliophthora perniciosa: 99000 Da (x * 99000, T7 polymerase-like structure) [Andrade 2009]
Cloning in Moniliophthora perniciosa: mitochondrial plasmid sequence determination and analysis, the viral-like RNA polymerase ORF has 3' and 5' inverted terminal repeats, also a 5' binding protein. This protein can be involved in both replication and integration processes of these plasmid in the mitochondrial genome [Andrade 2009]
Names used in Moniliophthora perniciosa: RNA polymerase [Andrade 2009]; RPO [Andrade 2009]; T7 RNA polymerase [Andrade 2009]

Protein in Desulfurococcus mucosus: studied in [Prangishvilli 1982]
Substrates and products in Desulfurococcus mucosus: nucleoside triphosphate + RNAn -> diphosphate + RNAn+1 (DNA-template dependent reaction. T7 DNA and the plasmid PBR322 are by far the best templates. P2, T4 and T5 DNA are weak templates) [Prangishvilli 1982]
Metals and ions in Desulfurococcus mucosus: K+ (optimal activity at 0.02 M MgCl2 and 0.1 M KCl) [Prangishvilli 1982]; Mg2+ (optimal activity at 0.02 M MgCl2 and 0.1 M KCl) [Prangishvilli 1982]
Inhibitors (-) in Desulfurococcus mucosus: no inhibition by 0.1 mg/ml of rifampicin, streptolydigin or alpha-amanitin [Prangishvilli 1982]
Subunits in Desulfurococcus mucosus: components of the RNA polymerase and their molecular weights determined by SDS-PAGE [Prangishvilli 1982]
pH optimum in Desulfurococcus mucosus: 8 (assay at) [Prangishvilli 1982]; 8-8.5 [Prangishvilli 1982]
Temperature optimum in Desulfurococcus mucosus: 85 °C (assay at) [Prangishvilli 1982]
Names used in Desulfurococcus mucosus: DNA-dependent RNA polymerase [Prangishvilli 1982]

Protein in Crithidia fasciculata: RNA polymerase I, II and III [Köck 1991]
Substrates and products in Crithidia fasciculata: nucleoside triphosphate + RNAn -> diphosphate + RNAn+1 (denatured calf-thymus DNA as template) [Köck 1991]; nucleoside triphosphate + RNAn -> diphosphate + RNAn+1 (the enzyme requires DNA as template) [Köck 1991]
Inhibitors (-) in Crithidia fasciculata: alpha-amanithin [Köck 1991]; Tagetitoxin [Köck 1991]
Subunits in Crithidia fasciculata: multi-subunit enzyme [Köck 1991]
Molecular weight in Crithidia fasciculata: 500000 Da (RNAP I and RNAP II, gel filtration) [Köck 1991]; 600000-700000 Da (RNAP III, gel filtration) [Köck 1991]
Purification in Crithidia fasciculata: partial [Köck 1991]

References:
[Borbely 1988] Borbely, G.; Schneider, G.J. Cyanobacterial DNA-dependent RNA polymerase (1988), Methods Enzymol., 167, 592-599.
[Deora 1995] Deora, R.; Mira, T.K. Purification and characterization of DNA dependent RNA polymerase from Staphylococcus aureus (1995), Biochem. Biophys. Res. Commun., 208, 610-616.
[Pich 1991] Pich, A.; Baghl, H. Purification and characterization of the DNA-dependent RNA polymerase from Clostridium acetobutylicum (1991), J. Bacteriol., 173, 2120-2124.
[Köck 1991] Köck, J.; Cornelissen, A.W.C.A. Characterization of the RNA polymerases of Crithidia fasciculata (1991), Mol. Microbiol., 5, 835-842.
[Ding 1990] Ding, H.F.; Winkler, H.H. Purification and partial characterization of the DNA-dependent RNA polymerase from Rickettsia prowazekii (1990), J. Bacteriol., 172, 5624-5630.
[Miller 2006] Miller, M.L.; Antes, T.J.; Qian, F.; Miller, D.L. Identification of a putative mitochondrial RNA polymerase from Physarum polycephalum: characterization, expression, purification, and transcription in vitro (2006), Curr. Genet., 49, 259-271.
[Devaux 2007] Devaux, S.; Kelly, S.; Lecordier, L.; Wickstead, B.; Perez-Morga, D.; Pays, E.; Vanhamme, L.; Gull, K. Diversification of function by different isoforms of conventionally shared RNA polymerase subunits (2007), Mol. Biol. Cell, 18, 1293-1301.
[Menche 2009] Menche, D.; Li, P.; Irschik, H. Design, synthesis and biological evaluation of simplified analogues of the RNA polymerase inhibitor etnangien (2009), Bioorg. Med. Chem. Lett., 20, 939-941.
[Hirata 2009] Hirata, A.; Murakami, K.S. Archaeal RNA polymerase (2009), Curr. Opin. Struct. Biol., 19, 724-731.
[Miller 2008] Miller, M.L.; Miller, D.L. Non-DNA-templated addition of nucleotides to the 3' end of RNAs by the mitochondrial RNA polymerase of Physarum polycephalum (2008), Mol. Cell. Biol., 28, 5795-5802.
[Obayashi 2008] Obayashi, E.; Yoshida, H.; Kawai, F.; Shibayama, N.; Kawaguchi, A.; Nagata, K.; Tame, J.R.; Park, S.Y. The structural basis for an essential subunit interaction in influenza virus RNA polymerase (2008), Nature, 454, 1127-1131.
[Haenni 2009] Haenni, S.; Studer, E.; Burkard, G.S.; Roditi, I. Bidirectional silencing of RNA polymerase I transcription by a strand switch region in Trypanosoma brucei (2009), Nucleic Acids Res., 37, 5007-5018.
[Das 2009] Das, A.; Bellofatto, V. The non-canonical CTD of RNAP-II is essential for productive RNA synthesis in Trypanosoma brucei (2009), PLoS ONE, 4, e6959.
[Cheng 2010] Cheng, C.Y.; Yu, Y.J.; Yang, M.T. Coexpression of omega subunit in E. coli is required for the maintenance of enzymatic activity of Xanthomonas campestris pv. campestris RNA polymerase (2010), Protein Expr. Purif., 69, 91-98.
[Andrade 2009] Andrade, B.S.; Taranto, A.G.; Goes-Neto, A.; Duarte, A.A. Comparative modeling of DNA and RNA polymerases from Moniliophthora perniciosa mitochondrial plasmid (2009), Theor. Biol. Med. Model., 6, 22.
[Kwapisz 2008] Kwapisz, M.; Beckouet, F.; Thuriaux, P. Early evolution of eukaryotic DNA-dependent RNA polymerases (2008), Trends Genet., 24, 211-215.
[Wojtas 2012a] Wojtas, M.N.; Abrescia, N.G. Soaking of DNA into crystals of archaeal RNA polymerase achieved by desalting in droplet (2012), Acta Crystallogr. Sect. F, 68, 1134-1138.
[Wojtas 2011] Wojtas, M.; Peralta, B.; Ondiviela, M.; Mogni, M.; Bell, S.D.; Abrescia, N.G. Archaeal RNA polymerase: the influence of the protruding stalk in crystal packing and preliminary biophysical analysis of the Rpo13 subunit (2011), Biochem. Soc. Trans., 39, 25-30.
[Prangishvilli 1982] Prangishvilli, D.; Zillig, W.; Gierl, A.; Biesert, L.; Holz, I. DNA-dependent RNA polymerase of thermoacidophilic archaebacteria (1982), Eur. J. Biochem., 122, 471-477.
[Azkargorta 2014] Azkargorta, M.; Wojtas, M.; Nicola, A.; Elortza, F. Lysine methylation mapping of crenarchaeal DNA-directed RNA polymerases by collision-induced and electron-transfer dissociation mass spectrometry (2014), J. Proteome Res., 13, 2637-2648.
[Wojtas 2012b] Wojtas, M.N.; Mogni, M.; Millet, O.; Bell, S.D.; Abrescia, N.G. Structural and functional analyses of the interaction of archaeal RNA polymerase with DNA (2012), Nucleic Acids Res., 40, 9941-9952.
[Korkhin 2009] Korkhin, Y.; Unligil, U.M.; Littlefield, O.; Nelson, P.J.; Stuart, D.I.; Sigler, P.B.; Bell, S.D.; Abrescia, N.G. Evolution of complex RNA polymerases: the complete archaeal RNA polymerase structure (2009), PLoS Biol., 7, e100010.
[Finster 2013] Finster, S.; Eggert, E.; Zoschke, R.; Weihe, A.; Schmitz-Linneweber, C. Light-dependent, plastome-wide association of the plastid-encoded RNA polymerase with chloroplast DNA (2013), Plant J., 76, 849-860.